ITPKA
Organism: Homo sapiens
Identifier: P23677
Protein name: Inositol-trisphosphate 3-kinase A

Regulation collected from pathway and interaction resources:
- CAMK2A (Calcium/calmodulin-dependent protein kinase type II subunit alpha) activates ITPKA [HPRD, PhosphoPoint, PhosphoSite, SIGNOR, iPTMnet, phosphoELM; PMID 11468283, 9155020, 9374536]
- PRKACA (cAMP-dependent protein kinase catalytic subunit alpha) activates ITPKA [HPRD, HPRD-phos, PhosphoPoint, PhosphoSite, SIGNOR, iPTMnet, phosphoELM; PMID 9155020, 9374536]
- PRKCA (Protein kinase C alpha type) inhibits ITPKA [HINT, HPRD, HPRD-phos, PhosphoPoint, PhosphoSite, SIGNOR, iPTMnet, phosphoELM; PMID 9155020, 9374536]
- CAMK2B (Calcium/calmodulin-dependent protein kinase type II subunit beta) acts on ITPKA [HPRD, PhosphoPoint; PMID 11468283]
- PRKCB (Protein kinase C beta type) acts on ITPKA [HPRD, NetworKIN, PhosphoSite, phosphoELM; PMID 17570479]
- Signalling regulators without a cited paper, each acts on ITPKA: PRKCD, PRKCE, PRKCG [HPRD, PhosphoSite, phosphoELM]
- AR (Androgen receptor) regulates transcription of ITPKA [HTRIdb; PMID 20610535]
- Phosphorylation at Ser121 by PRKACA [SIGNOR; PMID 9374536]
- Phosphorylation at Thr311 by CAMK2A [HPRD, KEA, PhosphoSite, SIGNOR, phosphoELM; PMID 9155020, 9374536]; PRKACA [HPRD, KEA, PhosphoSite, phosphoELM; PMID 9155020, 9374536]; PRKCA [HPRD, KEA, PhosphoSite, phosphoELM; PMID 9155020, 9374536]; PRKCB [HPRD, KEA, PhosphoSite, phosphoELM; PMID 17570479]; PRKCG [HPRD, PhosphoSite, phosphoELM]; PRKCD [HPRD, PhosphoSite, phosphoELM]; PRKCE [HPRD, PhosphoSite, phosphoELM]
- Binding partners, no direction known: CALM1 [HINT, HPRD; PMID 25101901, 1660262]

Intercellular roles and location: intracellular, receptor